One subsystem of iECO103_1326, a genome-scale metabolic model of Escherichia coli O103:H2 str. 12009: 4 reactions and 2 genes.

reaction | equation | compartment | EC | gene rule | PMID
E. coli biomass objective function (iJO1366) - WT - with 53.95 GAM estimate | 0.000223 10-Formyltetrahydrofolate [cytosol] + 0.000223 2-Demethylmenaquinol 8 [cytosol] + 2.5e-05 [2Fe-2S] iron-sulfur cluster [cytosol] + 0.000248 [4Fe-4S] iron-sulfur cluster [cytosol] + 0.000223 5-Methyltetrahydrofolate [cytosol] + 0.000279 Acetyl-CoA [cytosol] + 0.000223 Adenosylcobalamin [cytosol] + 0.499149 L-Alanine [cytosol] + 0.000223 S-Adenosyl-L-methionine [cytosol] + 0.28742 L-Arginine [cytosol] + 0.234232 L-Asparagine [cytosol] + 0.234232 L-Aspartate [cytosol] + 54.12 ATP [cytosol] + 0.000116 Bis-molybdopterin guanine dinucleotide [cytosol] + 2e-06 Biotin [cytosol] + 0.004952 Calcium [cytosol] + 0.000223 Chorismate [cytosol] + 0.004952 Chloride [cytosol] + 0.002944 Cardiolipin (tetrahexadecanoyl, n-C16:0) [periplasm] + 0.00229 Cardiolipin (tetrahexadec-9-enoyl, n-C16:1) [periplasm] + 0.00118 Cardiolipin (tetraoctadec-11-enoyl, n-C18:1) [periplasm] + 0.000168 CoA [cytosol] + 2.4e-05 Co2+ [cytosol] + 0.008151 Core oligosaccharide lipid A [extracellular space] + 0.129799 CTP [cytosol] + 0.000674 Copper [cytosol] + 0.088988 L-Cysteine [cytosol] + 0.024805 DATP [cytosol] + 0.025612 DCTP [cytosol] + 0.025612 DGTP [cytosol] + 0.024805 DTTP [cytosol] + 0.000223 Enterochelin [cytosol] + 0.000223 FAD [cytosol] + 0.006388 Fe2+ [cytosol] + 0.007428 Iron (Fe3+) [cytosol] + 0.255712 L-Glutamine [cytosol] + 0.255712 L-Glutamate [cytosol] + 0.595297 Glycine [cytosol] + 0.154187 Glycogen [cytosol] + 0.000223 Reduced glutathione [cytosol] + 0.209121 GTP [cytosol] + 48.7529 H2O [cytosol] + 0.000223 Heme O [cytosol] + 0.092056 L-Histidine [cytosol] + 0.282306 L-Isoleucine [cytosol] + 0.18569 Potassium [cytosol] + 0.437778 L-Leucine [cytosol] + 3e-06 Lipoate (protein bound) [cytosol] + 0.333448 L-Lysine [cytosol] + 3.1e-05 Malonyl CoA [cytosol] + 0.149336 L-Methionine [cytosol] + 0.008253 Magnesium [cytosol] + 0.000223 5,10-Methylenetetrahydrofolate [cytosol] + 0.000658 Manganese [cytosol] + 7e-06 Molybdate [cytosol] + 7e-06 Molybdopterin cytosine dinucleotide [cytosol] + 7e-06 Molybdopterin guanine dinucleotide [cytosol] + 0.000223 Menaquinol 8 [cytosol] + 0.001345 Two linked disacharide tripeptide murein units (uncrosslinked, middle of chain) [periplasm] + 0.000605 Two disacharide linked murein units, tripeptide crosslinked tetrapeptide (A2pm->D-ala) (middle of chain) [periplasm] + 0.005381 Two linked disacharide tetrapeptide murein units (uncrosslinked, middle of chain) [periplasm] + 0.005448 Two disacharide linked murein units, tetrapeptide corsslinked tetrapeptide (A2pm->D-ala) (middle of chain) [periplasm] + 0.000673 Three disacharide linked murein units (tetrapeptide crosslinked tetrapeptide (A2pm->D-ala) & tetrapeptide corsslinked tetrapeptide (A2pm->D-ala)) (middle of chain) [periplasm] + 0.001787 NAD+ [cytosol] + 4.5e-05 NADH [cytosol] + 0.000112 NADP+ [cytosol] + 0.000335 NADPH [cytosol] + 0.012379 Ammonium [cytosol] + 0.000307 Nickel [cytosol] + 0.012366 Phosphatidylethanolamine (dihexadecanoyl, n-C16:0) [cytosol] + 0.031798 Phosphatidylethanolamine (dihexadecanoyl, n-C16:0) [periplasm] + 0.009618 Phosphatidylethanolamine (dihexadec-9enoyl, n-C16:1) [cytosol] + 0.024732 Phosphatidylethanolamine (dihexadec-9enoyl, n-C16:1) [periplasm] + 0.004957 Phosphatidylethanolamine (dioctadec-11-enoyl, n-C18:1) [cytosol] + 0.012747 Phosphatidylethanolamine (dioctadec-11-enoyl, n-C18:1) [periplasm] + 0.005707 Phosphatidylglycerol (dihexadecanoyl, n-C16:0) [cytosol] + 0.004892 Phosphatidylglycerol (dihexadecanoyl, n-C16:0) [periplasm] + 0.004439 Phosphatidylglycerol (dihexadec-9-enoyl, n-C16:1) [cytosol] + 0.003805 Phosphatidylglycerol (dihexadec-9-enoyl, n-C16:1) [periplasm] + 0.002288 Phosphatidylglycerol (dioctadec-11-enoyl, n-C18:1) [cytosol] + 0.001961 Phosphatidylglycerol (dioctadec-11-enoyl, n-C18:1) [periplasm] + 0.180021 L-Phenylalanine [cytosol] + 0.000223 Protoheme [cytosol] + 0.214798 L-Proline [cytosol] + 0.03327 Putrescine [cytosol] + 0.000223 Pyridoxal 5'-phosphate [cytosol] + 0.000223 Ubiquinol-8 [cytosol] + 0.000223 Riboflavin [cytosol] + 0.209684 L-Serine [cytosol] + 0.000223 Siroheme [cytosol] + 0.004126 Sulfate [cytosol] + 0.006744 Spermidine [cytosol] + 9.8e-05 Succinyl-CoA [cytosol] + 0.000223 5,6,7,8-Tetrahydrofolate [cytosol] + 0.000223 Thiamine diphosphate [cytosol] + 0.246506 L-Threonine [cytosol] + 0.055234 L-Tryptophan [cytosol] + 0.133993 L-Tyrosine [cytosol] + 5.5e-05 Undecaprenyl diphosphate [cytosol] + 0.140101 UTP [cytosol] + 0.411184 L-Valine [cytosol] + 0.000324 Zinc [cytosol] -> 53.95 ADP [cytosol] + 53.95 H+ [cytosol] + 53.9459 Phosphate [cytosol] + 0.749831 Diphosphate [cytosol] | several | - | - | -
E. coli biomass objective function (iJO1366) - core - with 53.95 GAM estimate | 0.000223 10-Formyltetrahydrofolate [cytosol] + 2.6e-05 [2Fe-2S] iron-sulfur cluster [cytosol] + 0.000223 2-Octaprenyl-6-hydroxyphenol [cytosol] + 0.00026 [4Fe-4S] iron-sulfur cluster [cytosol] + 0.513689 L-Alanine [cytosol] + 0.000223 S-Adenosyl-L-methionine [cytosol] + 0.295792 L-Arginine [cytosol] + 0.241055 L-Asparagine [cytosol] + 0.241055 L-Aspartate [cytosol] + 54.1248 ATP [cytosol] + 0.000122 Bis-molybdopterin guanine dinucleotide [cytosol] + 2e-06 Biotin [cytosol] + 0.005205 Calcium [cytosol] + 0.005205 Chloride [cytosol] + 0.000576 CoA [cytosol] + 2.5e-05 Co2+ [cytosol] + 0.133508 CTP [cytosol] + 0.000709 Copper [cytosol] + 0.09158 L-Cysteine [cytosol] + 0.026166 DATP [cytosol] + 0.027017 DCTP [cytosol] + 0.027017 DGTP [cytosol] + 0.026166 DTTP [cytosol] + 0.000223 FAD [cytosol] + 0.006715 Fe2+ [cytosol] + 0.007808 Iron (Fe3+) [cytosol] + 0.26316 L-Glutamine [cytosol] + 0.26316 L-Glutamate [cytosol] + 0.612638 Glycine [cytosol] + 0.215096 GTP [cytosol] + 48.6015 H2O [cytosol] + 0.094738 L-Histidine [cytosol] + 0.290529 L-Isoleucine [cytosol] + 0.195193 Potassium [cytosol] + 0.019456 KDO(2)-lipid IV(A) [extracellular space] + 0.450531 L-Leucine [cytosol] + 0.343161 L-Lysine [cytosol] + 0.153686 L-Methionine [cytosol] + 0.008675 Magnesium [cytosol] + 0.000223 5,10-Methylenetetrahydrofolate [cytosol] + 0.000691 Manganese [cytosol] + 7e-06 Molybdate [cytosol] + 0.013894 Two disacharide linked murein units, pentapeptide crosslinked tetrapeptide (A2pm->D-ala) (middle of chain) [periplasm] + 0.001831 NAD+ [cytosol] + 0.000447 NADP+ [cytosol] + 0.013013 Ammonium [cytosol] + 0.000323 Nickel [cytosol] + 0.017868 Phosphatidylethanolamine (dihexadecanoyl, n-C16:0) [cytosol] + 0.045946 Phosphatidylethanolamine (dihexadecanoyl, n-C16:0) [periplasm] + 0.054154 Phosphatidylethanolamine (dihexadec-9enoyl, n-C16:1) [cytosol] + 0.02106 Phosphatidylethanolamine (dihexadec-9enoyl, n-C16:1) [periplasm] + 0.185265 L-Phenylalanine [cytosol] + 0.000223 Protoheme [cytosol] + 0.221055 L-Proline [cytosol] + 0.000223 Pyridoxal 5'-phosphate [cytosol] + 0.000223 Riboflavin [cytosol] + 0.215792 L-Serine [cytosol] + 0.000223 Siroheme [cytosol] + 0.004338 Sulfate [cytosol] + 0.000223 5,6,7,8-Tetrahydrofolate [cytosol] + 0.000223 Thiamine diphosphate [cytosol] + 0.253687 L-Threonine [cytosol] + 0.056843 L-Tryptophan [cytosol] + 0.137896 L-Tyrosine [cytosol] + 5.5e-05 Undecaprenyl diphosphate [cytosol] + 0.144104 UTP [cytosol] + 0.423162 L-Valine [cytosol] + 0.000341 Zinc [cytosol] -> 53.95 ADP [cytosol] + 53.95 H+ [cytosol] + 53.9457 Phosphate [cytosol] + 0.773903 Diphosphate [cytosol] | several | - | - | -
ATP maintenance requirement | ATP + H2O -> ADP + H+ + Phosphate | cytosol | 3.6.1.5, 3.6.3.34, 3.6.3.20, 3.6.3.53, 3.6.3.8, 3.6.3.32, 3.6.4.12, 3.6.3.48, 3.6.3.40, 3.6.3.9, 3.6.3.23, 3.6.3.22, 3.6.3.54, 3.6.3.1, 3.6.1.8, 3.6.3.29, 3.6.3.17, 3.6.3.50, 3.6.3.39, 3.6.3.19, 3.6.3.4, 3.6.3.35, 3.6.3.16, 3.6.4.4, 3.6.3.37, 3.6.4.8, 3.6.3.31, 3.6.3.6, 3.6.4.5, 3.6.3.52, 3.6.3.2, 3.6.3.14, 3.6.3.51, 3.6.3.25, 3.6.3.38, 3.6.3.33, 3.6.3.43, 3.6.4.10, 3.6.4.13, 3.6.3.3, 3.6.3.10, 3.6.3.24, 3.6.3.44, 3.6.3.15, 3.6.3.5, 3.6.1.3, 3.6.1.15, 3.6.4.2, 3.6.4.3, 3.6.3.42, 3.6.3.11, 3.6.3.28, 3.6.3.30, 3.6.4.1, 3.6.4.11, 3.6.3.47, 3.6.4.6, 3.6.3.36, 3.6.3.21, 3.6.3.12, 3.6.3.18, 3.6.3.26, 3.6.3.27, 3.6.3.7, 3.6.4.9, 3.6.4.7, 3.6.3.46, 3.6.3.41, 3.6.3.49 | - | -
Nucleoside-triphosphatase (ATP) | ATP + H2O -> ADP + H+ + Phosphate | cytosol | 3.6.1.5, 3.6.3.34, 3.6.3.20, 3.6.3.53, 3.6.3.8, 3.6.3.32, 3.6.4.12, 3.6.3.48, 3.6.3.40, 3.6.3.9, 3.6.3.23, 3.6.3.22, 3.6.3.54, 3.6.3.1, 3.6.1.8, 3.6.3.29, 3.6.3.17, 3.6.3.50, 3.6.3.39, 3.6.3.19, 3.6.3.4, 3.6.3.35, 3.6.3.16, 3.6.4.4, 3.6.3.37, 3.6.4.8, 3.6.3.31, 3.6.3.6, 3.6.4.5, 3.6.3.52, 3.6.3.2, 3.6.3.14, 3.6.3.51, 3.6.3.25, 3.6.3.38, 3.6.3.33, 3.6.3.43, 3.6.4.10, 3.6.4.13, 3.6.3.3, 3.6.3.10, 3.6.3.24, 3.6.3.44, 3.6.3.15, 3.6.3.5, 3.6.1.3, 3.6.1.15, 3.6.4.2, 3.6.4.3, 3.6.3.42, 3.6.3.11, 3.6.3.28, 3.6.3.30, 3.6.4.1, 3.6.4.11, 3.6.3.47, 3.6.4.6, 3.6.3.36, 3.6.3.21, 3.6.3.12, 3.6.3.18, 3.6.3.26, 3.6.3.27, 3.6.3.7, 3.6.4.9, 3.6.4.7, 3.6.3.46, 3.6.3.41, 3.6.3.49 | hscC [ECO103_0657] or rsgA [ECO103_4957] | -

Genes: hscC, rsgA

Subsystem: Biomass and maintenance functions